Organism: Homo sapiens

Steps:

1. Defective GYS2 does not transfer glucose to growing glycogen chains
Failed reaction: it does not take place, and no products form. Normal inputs: oligoGlc-GYG2:GYS2 mutant tetramer + 8 UDP-Glc
Compartment: cytosol
Defective catalyst: oligoGlc-GYG2:GYS2 mutant tetramer, lacking its normal alpha-1,4-glucan glucosyltransferase (UDP-glucose donor) activity (EC 2.4.1.11)
Glycogen synthase 2 (GYS2) normally catalyzes the addition of glucose residues to a growing glycogen molecule. In its absence, glycogen synthesis fails. GYS2 is expressed in the liver and its deficiency is most prominently associated with fasting hypoglycemia (Gitzelmann et al. 1996). Seven human GYS2 mutations have been described, one frameshift and six missense mutations (Orho et al. 1998), Two of the missense mutations are annotated here.
Where:
  oligoGlc-GYG2:GYS2 mutant tetramer = complex of Mg2+, 2 oligo((1,4)-alpha-glycosyl) GYG2, 2 GYS2 mutants
  oligo((1,4)-alpha-glycosyl) GYG2: with O4'-glucosyl-L-tyrosine at 228
  GYS2 mutants = any of GYS2 H446D, GYS2 N39S
  UDP-Glc = UDP-alpha-D-glucose(2-)
References, PMID: 8831078, 9691087

Participating genes (2): GYG2, GYS2

Name of the pathway: GSD 0
Reactome R-HSA-3858516

Parent pathway: Glycogen storage diseases

Glycogen synthase 2 (GYS2 "liver") normally catalyzes the addition of glucose residues to a growing glycogen molecule. In its absence, glycogen synthesis fails. Expression of GYS2 is confined to the liver and its deficiency is most prominently associated with fasting hypoglycemia (Gitzelmann et al. 1996; Orho et al. 1998).
References, PMID: 8831078, 9691087